A human signalling or metabolic network element (an asterisk marks a variant)

## Definition
Ceramide -- ASAH1*

## Steps
1) The mutant ASAH1* fails to act on Ceramide (N-Acylsphingosine).

## Variants
427v1 (ASAH1*)  ASAH1 deficiency

## Metabolites
N-Acylsphingosine (C00195)

## Genes
ASAH1; N-acylsphingosine amidohydrolase 1 (GeneID 427)

This network is ASAH1 deficiency in sphingolipid degradation.
KEGG network element N00651, Homo sapiens
Type: Variant

## Network maps
Sphingolipid degradation (nt06014)

## Diseases
Sphingolipidosis (H00423)
Farber lipogranulomatosis (H00138)

## References
Koch J et al. Molecular cloning and characterization of a full-length complementary DNA encoding human acid ceramidase. Identification Of the first molecular lesion causing Farber disease. J Biol Chem 271:33110-5 (1996) PMID:8955159
